Pathway: isopentenyl diphosphate biosynthesis via DXP pathway
Organism: Neisseria meningitidis serogroup C (strain 053442)

Class: Isoprenoid biosynthesis

Sub-pathway: isopentenyl diphosphate from 1-deoxy-D-xylulose 5-phosphate
Step 2 of 6: 2-C-methyl-D-erythritol 4-phosphate cytidylyltransferase, gene ispD (NMCC_1418), UniProt A9M0U7, EC 2.7.7.60
  2-C-methyl-D-erythritol 4-phosphate + CTP + H(+) = 4-CDP-2-C-methyl-D-erythritol + diphosphate [RHEA:13429]
  Evidence for the pathway: by sequence model
Step 3 of 6: 4-diphosphocytidyl-2-C-methyl-D-erythritol kinase, gene ispE (NMCC_0833), UniProt A9M421, EC 2.7.1.148
  4-CDP-2-C-methyl-D-erythritol + ATP = 4-CDP-2-C-methyl-D-erythritol 2-phosphate + ADP + H(+) [RHEA:18437]
  Evidence for the pathway: by sequence model
Step 4 of 6: 2-C-methyl-D-erythritol 2,4-cyclodiphosphate synthase, gene ispF (NMCC_1417), UniProt A9M0U6, EC 4.6.1.12
  4-CDP-2-C-methyl-D-erythritol 2-phosphate = 2-C-methyl-D-erythritol 2,4-cyclic diphosphate + CMP [RHEA:23864]
  Cofactors: a divalent metal cation
  Evidence for the pathway: by sequence model
Step 5 of 6: 4-hydroxy-3-methylbut-2-en-1-yl diphosphate synthase (flavodoxin), gene ispG (NMCC_1223), UniProt A9LZN8, EC 1.17.7.3
  (2E)-4-hydroxy-3-methylbut-2-enyl diphosphate + oxidized [flavodoxin] + H2O + 2 H(+) = 2-C-methyl-D-erythritol 2,4-cyclic diphosphate + reduced [flavodoxin] [RHEA:43604]
  Cofactors: [4Fe-4S] cluster
  Function: Converts 2C-methyl-D-erythritol 2,4-cyclodiphosphate (ME-2,4cPP) into 1-hydroxy-2-methyl-2-(E)-butenyl 4-diphosphate.
  Evidence for the pathway: by sequence model
Step 6 of 6: 4-hydroxy-3-methylbut-2-enyl diphosphate reductase, gene ispH (NMCC_0391), UniProt A9M1J9, EC 1.17.7.4
  isopentenyl diphosphate + 2 oxidized [2Fe-2S]-[ferredoxin] + H2O = (2E)-4-hydroxy-3-methylbut-2-enyl diphosphate + 2 reduced [2Fe-2S]-[ferredoxin] + 2 H(+) [RHEA:24488]
  dimethylallyl diphosphate + 2 oxidized [2Fe-2S]-[ferredoxin] + H2O = (2E)-4-hydroxy-3-methylbut-2-enyl diphosphate + 2 reduced [2Fe-2S]-[ferredoxin] + 2 H(+) [RHEA:24825]
  Cofactors: [4Fe-4S] cluster
  Function: Catalyzes the conversion of 1-hydroxy-2-methyl-2-(E)-butenyl 4-diphosphate (HMBPP) into a mixture of isopentenyl diphosphate (IPP) and dimethylallyl diphosphate (DMAPP). Acts in the terminal step of the DOXP/MEP pathway for isoprenoid precursor biosynthesis.
  Evidence for the pathway: by sequence model
